GATAD2B (GATA zinc finger domain containing 2B)
Signalling relations curated in SPIKE. Organism: Homo sapiens.

Member of: Mi-2/NuRD (complex)
Upstream: ATR regulates (effect not stated) GATAD2B by phosphorylation. QIN [Mu 2007, PMID 17478428]
Interacts with: FOXP1 [PMID 20185820]; KAT2B (Y2H) [PMID 16415179, 17145710]; HRH4 [PMID 16415179]; SMAD2 (Y2H) [PMID 15231748]